gamma-aminobutyric acid receptor life cycle pathway
Signed pathway graph from BioCarta. Organism: Homo sapiens.
Genes (9): DNM1, GABARAP, GPHN, NSF, SRC, UBA1, UBE2A, UBE3A, UBQLN1

- GABA/GABA receptor/ubiquitin promotes (+) degradation (process); protein ubiquitination (process)
- DNM1 activates or gives rise to (+) GABA/GABA receptor
- SRC activates or gives rise to (+) clathrin
- clathrin activates or gives rise to (+) GABA/GABA receptor
- UBE1 promotes (+) protein ubiquitination (process)
- UBE2A promotes (+) protein ubiquitination (process)
- UBE3A promotes (+) protein ubiquitination (process)
- GABA is released or formed from GABA/GABA receptor/PLIC-1/PLIC-1
- GABA promotes (+) degradation (process)
- GABA/GABA receptor is a complex of GABA, GABA receptor/gephyrin
- GABA/GABA receptor activates or gives rise to (+) GABA/GABA receptor
- GABA/GABA receptor promotes (+) protein ubiquitination (process)
- GABA/GABA receptor/PLIC-1/PLIC-1 is a complex of UBQLN1, GABA/GABA receptor
- GABA receptor is a complex of GABA receptor/GABARAP/NSF/PLIC-1/PLIC-1, GABA/GABA receptor/PLIC-1/PLIC-1
- GABA receptor activates or gives rise to (+) GABA receptor
- GABA receptor/gephyrin is a complex of GPHN, GABA receptor
- GPHN is released or formed from GABA, GABA receptor/gephyrin
- UBQLN1 is released or formed from GABA receptor/GABARAP/NSF/PLIC-1/PLIC-1, GABA/GABA receptor/PLIC-1/PLIC-1
- GABA receptor/GABARAP/NSF/PLIC-1/PLIC-1 is a complex of UBQLN1, GABA receptor/GABARAP/NSF
- GABARAP is released or formed from GABA receptor/GABARAP/NSF/PLIC-1/PLIC-1
- NSF is released or formed from GABA receptor/GABARAP/NSF/PLIC-1/PLIC-1
- GABA receptor/GABARAP/NSF is a complex of GABARAP, NSF, GABA receptor
- GABA receptor/GABARAP/NSF activates or gives rise to (+) GABA receptor/GABARAP/NSF